Transcriptional regulatory protein YehT (yehT, b2125, UniProt P0AFT5)

Organism: Escherichia coli K-12 MG1655
General function: transcription, DNA-templated
Specific function: Member of the two-component regulatory system YehU/YehT, which may be involved in the stationary-phase control network. Regulates expression of yjiY by binding to its promoter region.

Gene Ontology
Function: DNA binding; intracellular; phosphorelay signal transduction system; regulation of transcription, DNA-templated; transcription, DNA-templated